Representation of the biosynthetic pathway that transforms phenylalanine or tyrosine coming from primary metabolism into selected stilbenoids
Resveratrol: A Fair Race Towards Replacing Sulfites in Wines. Emmanouil Kontaxakis, et al. Molecules. 2020 May;25(10):2378. PMC7288175, F2
